Spermidine biosynthesis in Pseudomonas syringae pv. tomato (strain ATCC BAA-871 / DC3000)

Class: Amine and polyamine biosynthesis

Sub-pathway: spermidine from putrescine
Step 1 of 1: Polyamine aminopropyltransferase, gene speE (PSPTO_2055), UniProt Q884N3, EC 2.5.1.16
  S-adenosyl 3-(methylsulfanyl)propylamine + putrescine = S-methyl-5'-thioadenosine + spermidine + H(+) [RHEA:12721]
  Location: Cytoplasm
  Function: Catalyzes the irreversible transfer of a propylamine group from the amino donor S-adenosylmethioninamine (decarboxy-AdoMet) to putrescine (1,4-diaminobutane) to yield spermidine.
  Evidence for the pathway: by sequence model
